Reaction: diphosphate + CO2 + 2-demethylmenaquinol-10 = all-trans-decaprenyl diphosphate + H(+) + 1,4-dihydroxy-2-naphthoate
Mass and charge balanced.

The same reaction in each source database:
- MetaCyc: all-trans-decaprenyl diphosphate + 1,4-dihydroxy-2-naphthoate + H+ => demethylmenaquinol-10 + diphosphate + CO2
- Rhea: all-trans-decaprenyl diphosphate + 1,4-dihydroxy-2-naphthoate + H(+) = 2-demethylmenaquinol-10 + CO2 + diphosphate
- ModelSEED: 1-4-Dihydroxy-2-naphthoate + all-trans-Decaprenyl diphosphate = CO2 + PPi + DMKH2-10

Names: RXN-9358.c; 1,4-dihydroxy-2-naphthoate polyprenyltransferase
EC numbers: 2.5.1.74 (1,4-dihydroxy-2-naphthoate polyprenyltransferase)
Source identifiers: MetaCyc RXN-9358, Rhea 44808, ModelSEED rxn21346
MetaNetX MNXR122774
